Curated chemical-gene interactions, Comparative Toxicogenomics Database
Organism: Homo sapiens

Effects on cell and tissue processes:
- cis-1-methyl-7-((4-(2,6-dichlorophenyl)piperidin-1-yl)methyl)-6,7,8,9-tetrahydro-5H-benzocyclohepten-5-ol inhibits the reaction [the compound promotes the reaction [Oxidopamine results in decreased cell growth]], in Neurons, Cell Line, Tumor (PMID 26687234)
- the compound promotes the reaction [Oxidopamine results in decreased cell growth], in Neurons, Cell Line, Tumor (PMID 26687234)
- (Nphe(1),Arg(14),Lys(15))N-OFQ NH(2) inhibits the reaction [the compound promotes the reaction [Oxidopamine results in decreased cell growth]], in Neurons, Cell Line, Tumor (PMID 26687234)

Compound: nociceptin-amide, Nphe(1)-(pF)Phe(4)-Aib(7)-Arg(14)-Lys(15)- (MeSH C525846)
